Causal activity model. Organism: Homo sapiens.

1. protein serine/threonine kinase activity, enabled by AURKB [direct assay: PMID 33542149]
   input: CGAS [PMID 33542149]
   part of: cell cycle G2/M phase transition (part of negative regulation of cGAS/STING signaling pathway) [PMID 33542149]
   directly negatively regulates (-) step 3 (CGAS molecular condensate scaffold activity) [direct assay: PMID 33542149]

2. double-stranded DNA binding, enabled by CGAS [direct assay: PMID 32911482, PMID 32912999]
   part of: cGAS/STING signaling pathway [PMID 32911482, PMID 32912999]
   directly positively regulates (+) step 3 (CGAS molecular condensate scaffold activity) [direct assay: PMID 32911482, PMID 32912999]

3. molecular condensate scaffold activity, enabled by CGAS [direct assay: PMID 32911482, PMID 32912999]
   part of: cGAS/STING signaling pathway [PMID 32911482, PMID 32912999]
   directly positively regulates (+) step 4 (CGAS 2',3'-cyclic GMP-AMP synthase activity) [direct assay: PMID 30842659, PMID 30842662]

4. 2',3'-cyclic GMP-AMP synthase activity, enabled by CGAS [direct assay: PMID 32911482, PMID 32912999]
   part of: cGAS/STING signaling pathway [PMID 32911482, PMID 32912999]

Gene products: AURKB, CGAS

Model: Inhibition of cGAS-STING signaling by AURKB (Human)